octylmethoxycinnamate (part 1 of 2)
Rattus norvegicus, Comparative Toxicogenomics Database, MeSH C118580

Octylmethoxycinnamate results in increased expression of mRNA:
- Igf1, Pgr (PMID 15979666)

Interactions in context:
- [bisphenol A co-treated with enzacamene co-treated with octylmethoxycinnamate co-treated with butylparaben] results in increased expression of ABAT mRNA (PMID 25607892)
- [bisphenol A co-treated with enzacamene co-treated with octylmethoxycinnamate co-treated with butylparaben co-treated with Androgen Antagonists co-treated with Acetaminophen] results in decreased expression of ACTN1 mRNA (PMID 25607892)
- [bisphenol A co-treated with enzacamene co-treated with octylmethoxycinnamate co-treated with butylparaben co-treated with Androgen Antagonists co-treated with Acetaminophen] results in decreased expression of ADAM17 mRNA (PMID 25607892)
- [bisphenol A co-treated with enzacamene co-treated with octylmethoxycinnamate co-treated with butylparaben] results in increased expression of ADAM17 mRNA (PMID 25607892)
- [Plasticizers co-treated with Fungicides, Industrial co-treated with Linuron co-treated with enzacamene co-treated with octylmethoxycinnamate co-treated with Dichlorodiphenyl Dichloroethylene co-treated with butylparaben co-treated with Acetaminophen] results in decreased expression of AVP mRNA (PMID 34383603)
- [bisphenol A co-treated with enzacamene co-treated with octylmethoxycinnamate co-treated with butylparaben] results in decreased expression of BDNF mRNA (PMID 25607892)
- [bisphenol A co-treated with enzacamene co-treated with octylmethoxycinnamate co-treated with butylparaben co-treated with Androgen Antagonists co-treated with Acetaminophen] results in decreased expression of BSN mRNA (PMID 25607892)
- [bisphenol A co-treated with enzacamene co-treated with octylmethoxycinnamate co-treated with butylparaben] results in increased expression of CACNA1A mRNA (PMID 25607892)
- [bisphenol A co-treated with enzacamene co-treated with octylmethoxycinnamate co-treated with butylparaben co-treated with Androgen Antagonists co-treated with Acetaminophen] affects the expression of CACNA1C mRNA (PMID 25607892)
- [bisphenol A co-treated with enzacamene co-treated with octylmethoxycinnamate co-treated with butylparaben] results in decreased expression of CACNA1C mRNA (PMID 25607892)
- [bisphenol A co-treated with enzacamene co-treated with octylmethoxycinnamate co-treated with butylparaben co-treated with Androgen Antagonists co-treated with Acetaminophen] results in increased expression of CACNA1D mRNA (PMID 25607892)
- [bisphenol A co-treated with enzacamene co-treated with octylmethoxycinnamate co-treated with butylparaben] results in increased expression of CACNA1D mRNA (PMID 25607892)
- [bisphenol A co-treated with enzacamene co-treated with octylmethoxycinnamate co-treated with butylparaben] results in decreased expression of CACNA1E mRNA (PMID 25607892)
- [bisphenol A co-treated with enzacamene co-treated with octylmethoxycinnamate co-treated with butylparaben] results in decreased expression of CACNA1F mRNA (PMID 25607892)
- [bisphenol A co-treated with enzacamene co-treated with octylmethoxycinnamate co-treated with butylparaben co-treated with Androgen Antagonists co-treated with Acetaminophen] results in decreased expression of CACNA1G mRNA (PMID 25607892)
- [bisphenol A co-treated with enzacamene co-treated with octylmethoxycinnamate co-treated with butylparaben] results in increased expression of CACNA1G mRNA (PMID 25607892)
- [bisphenol A co-treated with enzacamene co-treated with octylmethoxycinnamate co-treated with butylparaben] results in decreased expression of CACNA1H mRNA (PMID 25607892)
- [bisphenol A co-treated with enzacamene co-treated with octylmethoxycinnamate co-treated with butylparaben co-treated with Androgen Antagonists co-treated with Acetaminophen] results in decreased expression of CACNA1I mRNA (PMID 25607892)
- [bisphenol A co-treated with enzacamene co-treated with octylmethoxycinnamate co-treated with butylparaben co-treated with Androgen Antagonists co-treated with Acetaminophen] results in increased expression of CACNA2D1 mRNA (PMID 25607892)
- [bisphenol A co-treated with enzacamene co-treated with octylmethoxycinnamate co-treated with butylparaben] results in decreased expression of CACNA2D1 mRNA (PMID 25607892)
- [bisphenol A co-treated with enzacamene co-treated with octylmethoxycinnamate co-treated with butylparaben co-treated with Androgen Antagonists co-treated with Acetaminophen] results in increased expression of CACNA2D2 mRNA (PMID 25607892)
- [bisphenol A co-treated with enzacamene co-treated with octylmethoxycinnamate co-treated with butylparaben] results in increased expression of CACNA2D2 mRNA (PMID 25607892)
- [bisphenol A co-treated with enzacamene co-treated with octylmethoxycinnamate co-treated with butylparaben co-treated with Androgen Antagonists co-treated with Acetaminophen] affects the expression of CACNA2D3 mRNA (PMID 25607892)
- [bisphenol A co-treated with enzacamene co-treated with octylmethoxycinnamate co-treated with butylparaben] results in increased expression of CACNA2D3 mRNA (PMID 25607892)
- [bisphenol A co-treated with enzacamene co-treated with octylmethoxycinnamate co-treated with butylparaben] results in increased expression of CACNB1 mRNA (PMID 25607892)
- [bisphenol A co-treated with enzacamene co-treated with octylmethoxycinnamate co-treated with butylparaben co-treated with Androgen Antagonists co-treated with Acetaminophen] results in decreased expression of CACNB2 mRNA (PMID 25607892)
- [bisphenol A co-treated with enzacamene co-treated with octylmethoxycinnamate co-treated with butylparaben] results in increased expression of CACNB2 mRNA (PMID 25607892)
- [bisphenol A co-treated with enzacamene co-treated with octylmethoxycinnamate co-treated with butylparaben co-treated with Androgen Antagonists co-treated with Acetaminophen] results in increased expression of CACNB3 mRNA (PMID 25607892)
- [bisphenol A co-treated with enzacamene co-treated with octylmethoxycinnamate co-treated with butylparaben] results in increased expression of CACNB3 mRNA (PMID 25607892)
- [bisphenol A co-treated with enzacamene co-treated with octylmethoxycinnamate co-treated with butylparaben] results in increased expression of CACNG2 mRNA (PMID 25607892)
- [bisphenol A co-treated with enzacamene co-treated with octylmethoxycinnamate co-treated with butylparaben] results in decreased expression of CACNG5 mRNA (PMID 25607892)
- [bisphenol A co-treated with enzacamene co-treated with octylmethoxycinnamate co-treated with butylparaben co-treated with Androgen Antagonists co-treated with Acetaminophen] results in decreased expression of CACNG6 mRNA (PMID 25607892)
- [bisphenol A co-treated with enzacamene co-treated with octylmethoxycinnamate co-treated with butylparaben] results in decreased expression of CACNG6 mRNA (PMID 25607892)
- [bisphenol A co-treated with enzacamene co-treated with octylmethoxycinnamate co-treated with butylparaben] results in decreased expression of CACNG8 mRNA (PMID 25607892)
- [bisphenol A co-treated with enzacamene co-treated with octylmethoxycinnamate co-treated with butylparaben co-treated with Androgen Antagonists co-treated with Acetaminophen] results in increased expression of CAMK2B mRNA (PMID 25607892)
- [Plasticizers co-treated with Fungicides, Industrial co-treated with Linuron co-treated with enzacamene co-treated with octylmethoxycinnamate co-treated with Dichlorodiphenyl Dichloroethylene co-treated with butylparaben co-treated with Acetaminophen] results in increased expression of CARTPT mRNA (PMID 34383603)
- [bisphenol A co-treated with enzacamene co-treated with octylmethoxycinnamate co-treated with butylparaben] affects the expression of CASK mRNA (PMID 25607892)
- [bisphenol A co-treated with enzacamene co-treated with octylmethoxycinnamate co-treated with butylparaben co-treated with Androgen Antagonists co-treated with Acetaminophen] results in decreased expression of CASK mRNA (PMID 25607892)
- [bisphenol A co-treated with enzacamene co-treated with octylmethoxycinnamate co-treated with butylparaben co-treated with Androgen Antagonists co-treated with Acetaminophen] results in decreased expression of CD44 mRNA (PMID 25607892)
- [bisphenol A co-treated with enzacamene co-treated with octylmethoxycinnamate co-treated with butylparaben] results in decreased expression of CD44 mRNA (PMID 25607892)
- [bisphenol A co-treated with enzacamene co-treated with octylmethoxycinnamate co-treated with butylparaben] affects the expression of CHRDL1 mRNA (PMID 25607892)
- [bisphenol A co-treated with enzacamene co-treated with octylmethoxycinnamate co-treated with butylparaben co-treated with Androgen Antagonists co-treated with Acetaminophen] results in decreased expression of CNTN3 mRNA (PMID 25607892)
- [bisphenol A co-treated with enzacamene co-treated with octylmethoxycinnamate co-treated with butylparaben co-treated with Androgen Antagonists co-treated with Acetaminophen] results in decreased expression of CNTN4 mRNA (PMID 25607892)
- [bisphenol A co-treated with enzacamene co-treated with octylmethoxycinnamate co-treated with butylparaben] results in decreased expression of COPS2 mRNA (PMID 25607892)
- [Plasticizers co-treated with Fungicides, Industrial co-treated with Linuron co-treated with enzacamene co-treated with octylmethoxycinnamate co-treated with Dichlorodiphenyl Dichloroethylene co-treated with butylparaben co-treated with Acetaminophen] affects the expression of CRH mRNA (PMID 34383603)
- [bisphenol A co-treated with enzacamene co-treated with octylmethoxycinnamate co-treated with butylparaben] results in decreased expression of CYP11B1 mRNA (PMID 25607892)
- [bisphenol A co-treated with enzacamene co-treated with octylmethoxycinnamate co-treated with butylparaben co-treated with Androgen Antagonists co-treated with Acetaminophen] results in increased expression of CYP17A1 mRNA (PMID 25607892)
- [bisphenol A co-treated with enzacamene co-treated with octylmethoxycinnamate co-treated with butylparaben] affects the expression of CYP19A1 mRNA (PMID 25607892)
- [bisphenol A co-treated with enzacamene co-treated with octylmethoxycinnamate co-treated with butylparaben co-treated with Androgen Antagonists co-treated with Acetaminophen] results in increased expression of CYP19A1 mRNA (PMID 25607892)
- [bisphenol A co-treated with enzacamene co-treated with octylmethoxycinnamate co-treated with butylparaben co-treated with Androgen Antagonists co-treated with Acetaminophen] results in decreased expression of DCC mRNA (PMID 25607892)
- [bisphenol A co-treated with enzacamene co-treated with octylmethoxycinnamate co-treated with butylparaben] results in decreased expression of DLG1 mRNA (PMID 25607892)
- [bisphenol A co-treated with enzacamene co-treated with octylmethoxycinnamate co-treated with butylparaben co-treated with Androgen Antagonists co-treated with Acetaminophen] results in decreased expression of DLG4 mRNA (PMID 25607892)
- [bisphenol A co-treated with enzacamene co-treated with octylmethoxycinnamate co-treated with butylparaben] results in decreased expression of DLG4 mRNA (PMID 25607892)
- [bisphenol A co-treated with enzacamene co-treated with octylmethoxycinnamate co-treated with butylparaben] results in increased expression of DLG4 mRNA (PMID 25607892)
- [bisphenol A co-treated with enzacamene co-treated with octylmethoxycinnamate co-treated with butylparaben co-treated with Androgen Antagonists co-treated with Acetaminophen] results in increased expression of DLGAP3 mRNA (PMID 25607892)
- [bisphenol A co-treated with enzacamene co-treated with octylmethoxycinnamate co-treated with butylparaben] results in decreased expression of DLGAP3 mRNA (PMID 25607892)
- [Plasticizers co-treated with Fungicides, Industrial co-treated with Linuron co-treated with enzacamene co-treated with octylmethoxycinnamate co-treated with Dichlorodiphenyl Dichloroethylene co-treated with butylparaben co-treated with Acetaminophen] results in decreased expression of DNM1 mRNA (PMID 34383603)
- [bisphenol A co-treated with enzacamene co-treated with octylmethoxycinnamate co-treated with butylparaben co-treated with Androgen Antagonists co-treated with Acetaminophen] results in decreased expression of DNMT3A mRNA (PMID 25607892)
- [bisphenol A co-treated with enzacamene co-treated with octylmethoxycinnamate co-treated with butylparaben] results in increased expression of DPP6 mRNA (PMID 25607892)
- [bisphenol A co-treated with enzacamene co-treated with octylmethoxycinnamate co-treated with butylparaben co-treated with Androgen Antagonists co-treated with Acetaminophen] results in decreased expression of EGF mRNA (PMID 25607892)
- [bisphenol A co-treated with enzacamene co-treated with octylmethoxycinnamate co-treated with butylparaben co-treated with Androgen Antagonists co-treated with Acetaminophen] results in decreased expression of ERBB2 mRNA (PMID 25607892)
- [bisphenol A co-treated with enzacamene co-treated with octylmethoxycinnamate co-treated with butylparaben co-treated with Androgen Antagonists co-treated with Acetaminophen] results in decreased expression of ERBB3 mRNA (PMID 25607892)
- [bisphenol A co-treated with enzacamene co-treated with octylmethoxycinnamate co-treated with butylparaben] results in decreased expression of ERBB3 mRNA (PMID 25607892)
- [bisphenol A co-treated with enzacamene co-treated with octylmethoxycinnamate co-treated with butylparaben] affects the expression of ERBB4 mRNA (PMID 25607892)
- [bisphenol A co-treated with enzacamene co-treated with octylmethoxycinnamate co-treated with butylparaben co-treated with Androgen Antagonists co-treated with Acetaminophen] results in decreased expression of ERBB4 mRNA (PMID 25607892)
- [bisphenol A co-treated with enzacamene co-treated with octylmethoxycinnamate co-treated with butylparaben co-treated with Androgen Antagonists co-treated with Acetaminophen] results in increased expression of ERBB4 mRNA (PMID 25607892)
- [bisphenol A co-treated with enzacamene co-treated with octylmethoxycinnamate co-treated with butylparaben] results in decreased expression of ERBB4 mRNA (PMID 25607892)
- [Plasticizers co-treated with Fungicides, Industrial co-treated with Linuron co-treated with enzacamene co-treated with octylmethoxycinnamate co-treated with Dichlorodiphenyl Dichloroethylene co-treated with butylparaben co-treated with Acetaminophen] results in decreased expression of ESR1 mRNA (PMID 34383603)
- [bisphenol A co-treated with enzacamene co-treated with octylmethoxycinnamate co-treated with butylparaben] results in decreased expression of FGFR1 mRNA (PMID 25607892)
- [bisphenol A co-treated with enzacamene co-treated with octylmethoxycinnamate co-treated with butylparaben] results in decreased expression of FGFR2 mRNA (PMID 25607892)
- [bisphenol A co-treated with enzacamene co-treated with octylmethoxycinnamate co-treated with butylparaben] affects the expression of FYN mRNA (PMID 25607892)
- [bisphenol A co-treated with enzacamene co-treated with octylmethoxycinnamate co-treated with butylparaben co-treated with Androgen Antagonists co-treated with Acetaminophen] results in decreased expression of GABRA4 mRNA (PMID 25607892)
- [bisphenol A co-treated with enzacamene co-treated with octylmethoxycinnamate co-treated with butylparaben co-treated with Androgen Antagonists co-treated with Acetaminophen] results in decreased expression of GABRB1 mRNA (PMID 25607892)
- [bisphenol A co-treated with enzacamene co-treated with octylmethoxycinnamate co-treated with butylparaben co-treated with Androgen Antagonists co-treated with Acetaminophen] results in decreased expression of GLS mRNA (PMID 25607892)
- [bisphenol A co-treated with enzacamene co-treated with octylmethoxycinnamate co-treated with butylparaben] results in decreased expression of GLS mRNA (PMID 25607892)
- [bisphenol A co-treated with enzacamene co-treated with octylmethoxycinnamate co-treated with butylparaben co-treated with Androgen Antagonists co-treated with Acetaminophen] results in decreased expression of GRIA2 mRNA (PMID 25607892)
- [bisphenol A co-treated with enzacamene co-treated with octylmethoxycinnamate co-treated with butylparaben co-treated with Androgen Antagonists co-treated with Acetaminophen] results in decreased expression of GRIA4 mRNA (PMID 25607892)
- [bisphenol A co-treated with enzacamene co-treated with octylmethoxycinnamate co-treated with butylparaben] results in decreased expression of GRIA4 mRNA (PMID 25607892)
- [Plasticizers co-treated with Fungicides, Industrial co-treated with Linuron co-treated with enzacamene co-treated with octylmethoxycinnamate co-treated with Dichlorodiphenyl Dichloroethylene co-treated with butylparaben co-treated with Acetaminophen] results in decreased expression of GRID2 mRNA (PMID 34383603)
- [bisphenol A co-treated with enzacamene co-treated with octylmethoxycinnamate co-treated with butylparaben co-treated with Androgen Antagonists co-treated with Acetaminophen] results in decreased expression of GRIK2 mRNA (PMID 25607892)
- [bisphenol A co-treated with enzacamene co-treated with octylmethoxycinnamate co-treated with butylparaben] results in increased expression of GRIK2 mRNA (PMID 25607892)
- [bisphenol A co-treated with enzacamene co-treated with octylmethoxycinnamate co-treated with butylparaben] results in decreased expression of GRIK4 mRNA (PMID 25607892)
- [bisphenol A co-treated with enzacamene co-treated with octylmethoxycinnamate co-treated with butylparaben] results in increased expression of GRIK5 mRNA (PMID 25607892)
- [bisphenol A co-treated with enzacamene co-treated with octylmethoxycinnamate co-treated with butylparaben co-treated with Androgen Antagonists co-treated with Acetaminophen] results in increased expression of GRIN1 mRNA (PMID 25607892)
- [bisphenol A co-treated with enzacamene co-treated with octylmethoxycinnamate co-treated with butylparaben] results in increased expression of GRIN1 mRNA (PMID 25607892)
- [bisphenol A co-treated with enzacamene co-treated with octylmethoxycinnamate co-treated with butylparaben] results in decreased expression of GRIN2B mRNA (PMID 25607892)
- [bisphenol A co-treated with enzacamene co-treated with octylmethoxycinnamate co-treated with butylparaben] results in decreased expression of GRIN2C mRNA (PMID 25607892)
- [bisphenol A co-treated with enzacamene co-treated with octylmethoxycinnamate co-treated with butylparaben co-treated with Androgen Antagonists co-treated with Acetaminophen] results in decreased expression of GRIN2D mRNA (PMID 25607892)
- [bisphenol A co-treated with enzacamene co-treated with octylmethoxycinnamate co-treated with butylparaben] results in increased expression of GRIN2D mRNA (PMID 25607892)
- [Plasticizers co-treated with Fungicides, Industrial co-treated with Linuron co-treated with enzacamene co-treated with octylmethoxycinnamate co-treated with Dichlorodiphenyl Dichloroethylene co-treated with butylparaben co-treated with Acetaminophen] results in decreased expression of GRIN2D mRNA (PMID 34383603)
- [bisphenol A co-treated with enzacamene co-treated with octylmethoxycinnamate co-treated with butylparaben] results in decreased expression of GRIN3A mRNA (PMID 25607892)
- [bisphenol A co-treated with enzacamene co-treated with octylmethoxycinnamate co-treated with butylparaben co-treated with Androgen Antagonists co-treated with Acetaminophen] results in decreased expression of GRIP1 mRNA (PMID 25607892)
- [bisphenol A co-treated with enzacamene co-treated with octylmethoxycinnamate co-treated with butylparaben co-treated with Androgen Antagonists co-treated with Acetaminophen] results in increased expression of HES6 mRNA (PMID 25607892)
- [bisphenol A co-treated with enzacamene co-treated with octylmethoxycinnamate co-treated with butylparaben] results in decreased expression of HR mRNA (PMID 25607892)
- [bisphenol A co-treated with enzacamene co-treated with octylmethoxycinnamate co-treated with butylparaben co-treated with Androgen Antagonists co-treated with Acetaminophen] results in increased expression of HSD17B10 mRNA (PMID 25607892)
- [bisphenol A co-treated with enzacamene co-treated with octylmethoxycinnamate co-treated with butylparaben co-treated with Androgen Antagonists co-treated with Acetaminophen] results in decreased expression of HSD17B8 mRNA (PMID 25607892)
- [bisphenol A co-treated with enzacamene co-treated with octylmethoxycinnamate co-treated with butylparaben] results in decreased expression of HSD3B6 mRNA (PMID 25607892)
- [bisphenol A co-treated with enzacamene co-treated with octylmethoxycinnamate co-treated with butylparaben co-treated with Androgen Antagonists co-treated with Acetaminophen] results in increased expression of IGF1R mRNA (PMID 25607892)
- [bisphenol A co-treated with enzacamene co-treated with octylmethoxycinnamate co-treated with butylparaben] results in decreased expression of IGF2R mRNA (PMID 25607892)
- [bisphenol A co-treated with enzacamene co-treated with octylmethoxycinnamate co-treated with butylparaben co-treated with Androgen Antagonists co-treated with Acetaminophen] results in decreased expression of IL1RAPL1 mRNA (PMID 25607892)
- [bisphenol A co-treated with enzacamene co-treated with octylmethoxycinnamate co-treated with butylparaben] results in increased expression of JAG1 mRNA (PMID 25607892)
- [Plasticizers co-treated with Fungicides, Industrial co-treated with Linuron co-treated with enzacamene co-treated with octylmethoxycinnamate co-treated with Dichlorodiphenyl Dichloroethylene co-treated with butylparaben co-treated with Acetaminophen] results in decreased expression of KISS1 mRNA (PMID 34383603)
- [bisphenol A co-treated with enzacamene co-treated with octylmethoxycinnamate co-treated with butylparaben] results in increased expression of LIN7A mRNA (PMID 25607892)
- [bisphenol A co-treated with enzacamene co-treated with octylmethoxycinnamate co-treated with butylparaben co-treated with Androgen Antagonists co-treated with Acetaminophen] results in decreased expression of MAGI2 mRNA (PMID 25607892)
- [bisphenol A co-treated with enzacamene co-treated with octylmethoxycinnamate co-treated with butylparaben] results in increased expression of MAGI2 mRNA (PMID 25607892)
- [bisphenol A co-treated with enzacamene co-treated with octylmethoxycinnamate co-treated with butylparaben co-treated with Androgen Antagonists co-treated with Acetaminophen] results in decreased expression of MDGA2 mRNA (PMID 25607892)
- [bisphenol A co-treated with enzacamene co-treated with octylmethoxycinnamate co-treated with butylparaben] results in increased expression of MDGA2 mRNA (PMID 25607892)
- [bisphenol A co-treated with enzacamene co-treated with octylmethoxycinnamate co-treated with butylparaben] results in increased expression of MET mRNA (PMID 25607892)
- [enzacamene co-treated with octylmethoxycinnamate co-treated with bisphenol A co-treated with butylparaben] results in increased expression of MMP3 mRNA (PMID 25305543)
- [bisphenol A co-treated with enzacamene co-treated with octylmethoxycinnamate co-treated with butylparaben co-treated with Androgen Antagonists co-treated with Acetaminophen] results in decreased expression of NF1 mRNA (PMID 25607892)
